isoniazid activation (MetaCyc pathway; reactions matched in BKMS-react)

1. Isoniazid + Hydrogen peroxide <=> Isonicotinoyl radical + Diimine + 2 H2O
   enzyme: no enzyme assigned; catalase-peroxidase (EC 1.11.1.21) [Escherichia coli K-12 katG]; myeloperoxidase (EC 1.11.2.2) [Homo sapiens MPO; Mus musculus Mpo]
   note: natural substrates, generic
   ids: MetaCyc RXN-18721
2. isonicotinate acyl radical + NADH + NAD+ = isonicotinate acyl-NADH adduct + H+
   enzyme: no enzyme assigned
   note: natural substrates, generic
   ids: MetaCyc RXN-18722
Gene names in square brackets are Swiss-Prot proteins with that EC number.